EGFR tyrosine kinase inhibitor resistance; MAPK signaling pathway
Organism: Homo sapiens
Source: CPAD, pathway category

Members (11):
1. ADAM17, AQP5, BAIAP2L1, CAV1, ERRFI1, GATA2, MMP7, PCDH17, PNN, RCN2, SH3GL1